Published model iMA945: Cysteine Metabolism
Organism: an organism that the file does not name
12 reactions.
The model file names no subsystems; reactions are grouped by the subsystem or pathway that their identifiers have in BiGG, VMH, KEGG or MetaCyc, so a group may be only a fragment of its pathway.

- cgly + h2o -> cys-L + gly in the cytoplasm. alanyl aminopeptidase (cys-gly) (EC 3.4.11.1, 3.4.11.2, 3.4.11.23), no gene assigned.
- cys-L + h2o -> h2s + nh4 + pyr in the cytoplasm. Cysteine Desulfhydrase (EC 4.4.1.1, 4.4.1.28, 4.4.1.8), no gene assigned.
- acser + h2s -> ac + cys-L + h in the cytoplasm. cysteine synthase (EC 2.5.1.47, 2.5.1.65), no gene assigned.
- cys-D + h2o -> h2s + nh4 + pyr in the cytoplasm. D-cysteine desulfhydrase (EC 4.4.1.15), no gene assigned.
- 3sala + 2 h -> ala-L + so2 in the cytoplasm. L-cysteine sulfinic acid desulfurase (EC 4.1.1.12, 4.4.1.1), no gene assigned.
- cyan + mercppyr -> h + pyr + tcynt in the cytoplasm. 3-mercaptopyruvate sulfurtransferase (EC 2.8.1.2), no gene assigned.
- atp + gtp + h2o + so4 -> aps + gdp + pi + ppi in the cytoplasm. Sulfate adenyltransferase (EC 2.7.7.4), no gene assigned.
- aps + atp -> adp + h + paps in the cytoplasm. adenylyl-sulfate kinase (EC 2.7.1.25), no gene assigned.
- paps + trdrd -> 2 h + pap + so3 + trdox in the cytoplasm. phosphoadenylyl-sulfate reductase (thioredoxin) (EC 1.8.4.8), no gene assigned.
- h2o + pap -> amp + pi in the cytoplasm. 3',5'-bisphosphate nucleotidase (EC 3.1.3.7, 3.1.3.97), no gene assigned.
- grxrd + paps -> grxox + 2 h + pap + so3 in the cytoplasm. phosphoadenylyl-sulfate reductase (glutaredoxin) (EC 1.8.4.8), no gene assigned.
- accoa + ser-L <-> acser + coa in the cytoplasm. serine O-acetyltransferase (EC 2.3.1.30), no gene assigned.